Organism: Homo sapiens
Source: UniProt family, family

Members (4):
- PPP1R14A, PPP1R14B, PPP1R14C, PPP1R14D

Category: PP1 inhibitor